Protein lipoylation via endogenous pathway in Paracoccus denitrificans (strain Pd 1222)

Class: Protein modification

Sub-pathway: protein N(6)-(lipoyl)lysine from octanoyl-[acyl-carrier-protein]
Step 1 of 2: Octanoyltransferase, gene lipB (Pden_1936), UniProt A1B3D5, EC 2.3.1.181
  octanoyl-[ACP] + L-lysyl-[protein] = N(6)-octanoyl-L-lysyl-[protein] + holo-[ACP] + H(+) [RHEA:17665]
  Location: Cytoplasm
  Function: Catalyzes the transfer of endogenously produced octanoic acid from octanoyl-acyl-carrier-protein onto the lipoyl domains of lipoate-dependent enzymes. Lipoyl-ACP can also act as a substrate although octanoyl-ACP is likely to be the physiological substrate.
  Evidence for the pathway: by sequence model
Step 2 of 2: Lipoyl synthase, gene lipA (Pden_1376), UniProt A1B1T3, EC 2.8.1.8
  [[Fe-S] cluster scaffold protein carrying a second [4Fe-4S](2+) cluster] + N(6)-octanoyl-L-lysyl-[protein] + 2 oxidized [2Fe-2S]-[ferredoxin] + 2 S-adenosyl-L-methionine + 4 H(+) = [[Fe-S] cluster scaffold protein] + N(6)-[(R)-dihydrolipoyl]-L-lysyl-[protein] + 4 Fe(3+) + 2 hydrogen sulfide + 2 5'-deoxyadenosine + 2 L-methionine + 2 reduced [2Fe-2S]-[ferredoxin] [RHEA:16585]
  Cofactors: [4Fe-4S] cluster
  Location: Cytoplasm
  Evidence for the pathway: by sequence model
